GW 441756
Rattus norvegicus, Comparative Toxicogenomics Database, MeSH C000606649

Interactions in context:
- GW 441756 inhibits the reaction [Oxygen deficiency results in increased phosphorylation of AKT1 protein] (PMID 26476374)
- GW 441756 inhibits the reaction [Oxygen deficiency results in increased phosphorylation of NTRK1 protein] (PMID 26476374)
